Signaling pathways regulating dendritic spine actin remodeling with the induction of LTP by theta burst stimulation (TBS).Schematic of signaling pathways linking three classes of synaptic to regulation of the actin cytoskeleton
The Biochemistry of Memory: The Twenty-Six Year Journey of a ‘New and Specific Hypothesis’. Michel Baudry, et al. Neurobiol Learn Mem. ;95(2):125-133. PMC3042723, F2

Signaling pathways regulating dendritic spine actin remodeling with the induction of LTP by theta burst stimulation (TBS).Schematic of signaling pathways linking three classes of synaptic to regulation of the actin cytoskeleton. Neurotransmitter receptors (glutamate-receptors), integrins, and modulatory receptors including the A1 adenosine receptor, estrogen receptor beta (ERB) and the TrkB receptor for BDNF) are all activated by LTP-inducing theta burst stimulation and, in turn influence signaling cascades that influence the state of filamentous (F) actin within dendritic spines. As illustrated our studies have shown that the modulatory and integrin receptors regulate signaling through two pathways. The first, through the RhoA GTPase drives new actin polymerization whereas the second, through Cdc42/Rac>PAK, mediates stabilization of the new actin filaments. The downstream effectors of the latter pathway are not known but are likely to involve actin nucleating factors such as cortactin and Arp2/3, both of these are concentrated within dendritic spines and are influenced by TBS in adult tissue (grey lettering denotes elements which may influence these processes but have not been tested).

Possible Homo sapiens genes, matched automatically to the figure's text: RHOA, CDC42, SRC
Possible Mus musculus genes, matched automatically to the figure's text: Rhoa, Cdc42, Src
